Caption: KEGG pathways downregulated in cmlec4 gene knockout strain compared with WT strain. A Chitin degradation pathway within amino sugar and nucleotide sugar metabolism (chitinase, EC 3.2.1.14; β-N-acetylhexosaminidase, EC 3.2.1.52). B D-glucose biosynthetic pathway within starch and sucrose metabolism (α-amylase, EC 3.2.1.1; β-amylase; EC 3.2.1.2; endo-1,4-β-mannosidase, EC 3.2.1.133; α-glucosidase, EC 3.2.1.3; oligo-1,6-glucosidase, EC 3.2.1.10; trehalose-phosphate synthase, EC 2.4.1.35; β-glucosidase, EC 3.2.1.21; cellulase, EC 3.2.1.4; cellobiose phosphorylase, EC 2.4.1.20). C Tyrosine biosynthesis pathway within isoquinoline alkaloid biosynthesis (tyrosine aminotransferase, EC 2.6.1.5; aspartate transaminase, EC 2.6.1.1; tyrosine decarboxylase, EC 4.1.1.80). Red indicates genes downregulated at both developmental stages (2 and 6 weeks); green, only during the early infection stage (2 weeks); and blue, only during the fruiting body formation stage (6 weeks)
Paper: Transcriptomic insights into the role of CmLec4 in infection and development of Cordyceps militaris. Jili Zhang, et al. AMB Express. 2026;16(NA). PMC13022114, F3
Pathway figure: KEGG pathways downregulated in cmlec4 gene knockout strain compared with WT strain
